Organism: Homo sapiens

Receptors in cell-cell communication lists:
- ACVR1B (Activin receptor type-1B): listed by ConnectomeDB2025, OmniPath ligrecextra; stimulation; PMID 11485994, 11909953, 19035567, 28126904, 19874624
- ACVR1C (Activin receptor type-1C): listed by ConnectomeDB2025, OmniPath ligrecextra; inferred from the human pair; PMID 11485994
- ACVR2A (Activin receptor type-2A): listed by ConnectomeDB2025, OmniPath ligrecextra; inferred from the human pair; inhibition; PMID 12682303
- ACVR2B (Activin receptor type-2B): listed by ConnectomeDB2025, OmniPath ligrecextra; inferred from the human pair; PMID 12682303, 19035567
- GPC1 (Glypican-1): listed by ConnectomeDB2025, OmniPath ligrecextra; PMID 12649175, 19013461
- CDON (Cell adhesion molecule-related/down-regulated by oncogenes): listed by ConnectomeDB2025; PMID 32876567
- EGFR (Epidermal growth factor receptor): listed by OmniPath ligrecextra
- LRP2 (Low-density lipoprotein receptor-related protein 2): listed by ConnectomeDB2025; PMID 32876567
- SMAD3 (SMAD family member 3): listed by OmniPath ligrecextra; PMID 32196115
- TGFBR1 (TGF-beta receptor type-1): listed by ConnectomeDB2025; PMID 28126904

Ligand: CRIPTO
Protein name: Protein Cripto